A KEGG ortholog group

[Functional classification]
- KEGG Orthology (KO) > Brite Hierarchies > Protein families: signaling and cellular processes > Transporters
- Transporters > Other transporters > Electrochemical potential-driven transporters

The ortholog described above: sodium/proline symporter
KEGG ortholog K11928
Symbol: putP

[Genes in model organisms]
- Escherichia coli K-12 MG1655: putP
- Bacillus subtilis subsp. subtilis 168: ycgO
- Pseudomonas aeruginosa PAO1: putP

[Cross-references]
- COG: COG0591
- TC: 2.A.21.2

[References]
- Schwan WR et al. Identification and characterization of the PutP proline permease that contributes to in vivo survival of Staphylococcus aureus in animal models. Infect Immun 66:567-72 (1998) PMID:9453610
